MNXR178869: TRANS-RXNAVI-26524.ce.brachyexp.CPD-369_CPD-369

Reaction: PMF (MNXM01) [side 1] + L-iditol (MNXM3633) [side 1] = PMF (MNXM01) [side 2] + L-iditol (MNXM3633) [side 2]
Mass and charge balanced. Transport between compartments.

The same reaction in each source database:
- ModelSEED rxn29582 (TRANS-RXNAVI-26524.ce.brachyexp.CPD-369_CPD-369): H+ [outside] + L-Iditol [outside] = H+ [inside] + L-Iditol [inside]
